Organism: Saccharomyces cerevisiae S288C
EC: 2.7.1.2
General function: Involved in ATP binding
Specific function: Two isoenzymes, hexokinase-1 and hexokinase-2, can phosphorylate keto- and aldohexoses in yeast, whereas a third isoenzyme, GLK, is specific for aldohexoses. All glucose phosphorylating enzymes are involved in glucose uptake

## Reactions
Adenosine triphosphate + D-Fructose => ADP + Beta-D-Fructose 6-phosphate
Adenosine triphosphate + D-Mannose => ADP + Mannose 6-phosphate
Adenosine triphosphate + D-Glucose => Beta-D-Glucose 6-phosphate + hydron + ADP
Adenosine triphosphate + D-Glucose => aldehydo-D-glucose 6-phosphate + hydron + ADP

## Pathways
Amino sugar and nucleotide sugar metabolism (PW002413); Starch and sucrose metabolism (PW002481); Amino sugar and nucleotide sugar metabolism (ec00520); Galactose metabolism (ec00052); Glycolysis / Gluconeogenesis (ec00010); Starch and sucrose metabolism (ec00500)

## Metabolites
Adenosine triphosphate; Mannose 6-phosphate; D-Glucose; Beta-D-Glucose 6-phosphate; aldehydo-D-glucose 6-phosphate; D-Fructose; hydron; D-Mannose; ADP; Glucose 6-phosphate; Beta-D-Fructose 6-phosphate

## Gene Ontology
Function: transferase activity, transferring phosphorus-containing groups; binding; nucleoside binding; purine nucleoside binding; adenyl nucleotide binding; adenyl ribonucleotide binding; ATP binding; phosphotransferase activity, alcohol group as acceptor; catalytic activity; transferase activity; hexokinase activity
Process: glucose metabolic process; glucose catabolic process; glycolysis; primary metabolic process; carbohydrate metabolic process; small molecule metabolic process; alcohol metabolic process; monosaccharide metabolic process; hexose metabolic process; metabolic process

## References
PMID 3072253, PMID 1523890, PMID 1574125, PMID 14562106, PMID 18407956

Protein: Glucokinase-1 (GLK1, YCL040W, UniProt P17709); also called Glucose kinase 1, GLK-1